MNXR207031: reaction in the MetaNetX namespace

Reaction: PMF (MNXM01) [side 1] + Tryptophanyl-Leucyl-Valine (MNXM1560785) [side 1] = PMF (MNXM01) [side 2] + Tryptophanyl-Leucyl-Valine (MNXM1560785) [side 2]
Mass and charge balanced. Transport between compartments.
Compounds:
- PMF (MNXM01; mnx:PMF), H, charge 1, SMILES [H+]
- Tryptophanyl-Leucyl-Valine (MNXM1560785; vmhM:trpleuval), C22H32N4O4, charge 0, SMILES CC(C)CC(N=C(O)C(N)CC1=CNC2=CC=CC=C12)C(O)=NC(C(=O)O)C(C)C

The same reaction in each source database:
- VMH TRPLEUVALt: h [extracellular] + Tryptophanyl-Leucyl-Valine [extracellular] => h [cytosol] + Tryptophanyl-Leucyl-Valine [cytosol]
